A drug

Properties:
Formula: C5H9NO3S
Exact mass: 163.0303
Mol weight: 163.20

Efficacy:
Antidote (acetaminophen), Mucolytic, Expectorant

Diseases:
Chronic emphysema
Cystic fibrosis

The drug described above: Acetylcysteine (JP19/USP/INN)
KEGG drug D00221
Also called: Mucomyst (TN)

Classification:
Anatomical Therapeutic Chemical (ATC) classification > R RESPIRATORY SYSTEM > R05 COUGH AND COLD PREPARATIONS > R05C EXPECTORANTS, EXCL. COMBINATIONS WITH COUGH SUPPRESSANTS > R05CB Mucolytics > R05CB01 Acetylcysteine
Anatomical Therapeutic Chemical (ATC) classification > S SENSORY ORGANS > S01 OPHTHALMOLOGICALS > S01X OTHER OPHTHALMOLOGICALS > S01XA Other ophthalmologicals > S01XA08 Acetylcysteine
Anatomical Therapeutic Chemical (ATC) classification > V VARIOUS > V03 ALL OTHER THERAPEUTIC PRODUCTS > V03A ALL OTHER THERAPEUTIC PRODUCTS > V03AB Antidotes > V03AB23 Acetylcysteine
USP drug classification > Respiratory Tract/Pulmonary Agents > Respiratory Tract Agents, Other > Immunomodulators > Acetylcysteine
Therapeutic category of drugs in Japan > 2  Agents affecting individual organs > 22  Respiratory organ agents > 223  Expectorants > 2233  Cysteines
Therapeutic category of drugs in Japan > 2  Agents affecting individual organs > 26  Epidermides > 269  Miscellaneous > 2699  Others
Therapeutic category of drugs in Japan > 3  Agents affecting metabolism > 39  Other agents affecting metabolism > 392  Antidotes > 3929  Others
Drugs listed in the Japanese Pharmacopoeia > Chemicals

Comment:
Cysteine derivative
Same as: C06809
Therapeutic category: 2233 2699 3929
ATC code: R05CB01 S01XA08 V03AB23
Chemical structure group: DG01069
Product (DG01069): D00221<JP/US>

Cross-references:
CAS: 616-91-1
PubChem: 7847288
ChEBI: 28939
PDB-CCD: SC2[PDBj]
LigandBox: D00221
J-GLOBAL: J3.309J
